Text mining of the figure suggests these Homo sapiens genes: EPO, MPL, JAK2, STAT3

Caption: JAK2 receptor signaling and activation of STAT pathway. The binding of erythropoietin (EPO) to a receptor results in receptor dimerization of JAK2. This dimerization leads to phosphorylation of STAT3 and 5 and formation of stable homodimers and heterodimers which subsequently induce transcription of genes that regulate the cell proliferation and survival. The JAK2V617F mutation can cause the monotonous activation of STAT pathway in the absence of any other trigger. Furthermore, activation of MPL can initiate the downstream signaling cascade of JAK2 via recruitment of Src homology 2 (SH2) which can stimulate RAS protein and phosphoinositide-3 kinase (PI3K) leading to transcriptional activity of certain genes.
Paper: Molecular Genetics of Myelofibrosis and its Associated Disease Phenotypes. Ali Tabarroki, et al. Transl Med UniSa. 2014 Jan-Mar;8:53-64. PMC4000463, Figure 1
Pathway figure: JAK2 receptor signaling and activation of STAT pathway
